CPD0-1192 (cpd26014) in ModelSEED biochemistry

formula C32H52N4O21R2, charge 0; SMILES *OC[C@H]1O[C@@H](OC[C@H]2O[C@@H](OC[C@H]3O[C@@H](OC[C@H]4O[C@@H](O*)[C@H](NC(C)=O)[C@@H](O)[C@@H]4O)[C@H](NC(C)=O)[C@@H](O)[C@@H]3O)[C@H](NC(C)=O)[C@@H](O)[C@@H]2O)[C@H](NC(C)=O)[C@@H](O)[C@@H]1O

Synonyms: poly-beta-1,6-N-acetyl-D-glucosamine

MetaCyc CPD0-1192

Formed in:
- UDP-N-acetylglucosamine <=> UDP + CPD0-1192 (rxn26339)
- UDP-N-acetylglucosamine + N-Acetyl-D-glucosamine <=> UDP + CPD0-1192 (rxn42724)
- CPD0-1192 [inside] <=> CPD0-1192 [outside] (rxn44928)
Consumed in:
- H2O + CPD0-1192 <=> Acetate + partially N-deacetylated poly-beta-1,6-N-acetyl-D-glucosamine (rxn26341)